MNXR165317: reaction in the MetaNetX namespace

Reaction: furostanol-26-alcohol (MNXM512159) + a reduced flavin (MNXM728238) + O2 (MNXM735438) = furostanol-26-aldehyde (MNXM512160) + an oxidized flavin (MNXM729100) + 2 H2O (WATER)
Not balanced or not checked.
Compounds:
- furostanol-26-alcohol (MNXM512159; metacycM:CPD-18646), C27H44O4, charge 0, SMILES CC(CO)CCC1(O)O[C@H]2CC3[C@@H]4CC=C5C[C@@H](O)CC[C@]5(C)[C@H]4CC[C@]3(C)C2[C@@H]1C
- a reduced flavin (MNXM728238; chebi:62787), C12H11N4O2*, charge 0, SMILES [*]N1C2=CC(C)=C(C)C=C2NC2=C1NC(=O)NC2=O
- O2 (MNXM735438; chebi:15379), O2, charge 0, SMILES O=O
- furostanol-26-aldehyde (MNXM512160; metacycM:CPD-18645), C27H42O4, charge 0, SMILES CC(C=O)CCC1(O)O[C@H]2CC3[C@@H]4CC=C5C[C@@H](O)CC[C@]5(C)[C@H]4CC[C@]3(C)C2[C@@H]1C
- an oxidized flavin (MNXM729100; chebi:60531), C12H8N4O2*, charge -1, SMILES [*]N1C2=CC(C)=C(C)C=C2N=C2C(=O)[N-]C(=O)N=C21
- H2O (WATER; mnx:WATER), H2O, charge 0, SMILES [H]O[H]
EC numbers: 1.14.19

The same reaction in each source database:
- MetaCyc RXN18C3-5: furostanol-26-alcohol + dioxygen + a reduced [NADPH-hemoprotein reductase] => furostanol-26-aldehyde + 2 H2O + an oxidized [NADPH-hemoprotein reductase]
